# TPP regulon

Organism: Chloroherpeton thalassium ATCC 35110
Source: RegPrecise 3
Regulator type: RNA regulatory element
Size: 4 genes in 2 operons
Method: comparative genomics reconstruction; positions are relative to the first gene's start codon

Regulated operons:
Operon thiC
  Element: CAGATTTCATCCGGG... at -566 (score 54.6)
  thiC (Ctha_2401): Thiamin biosynthesis protein ThiC
Operon thiO-thiS-thiG
  Element: CAAATTCCGTTAGGG... at -230 (score 51.2)
  thiO (Ctha_2048): Glycine oxidase ThiO (EC 1.4.3.19)
  thiS (Ctha_2047): Sulfur carrier protein ThiS
  thiG (Ctha_2046): Thiazole synthase

Biological process: Thiamine biosynthesis
Effector: Thiamine pyrophosphate
Regulator family: RF00059
Regulog: TPP - Chlorobiales
